EC 3.4.22.38: cathepsin K (BRENDA) (part 2 of 16)
Reaction: Broad proteolytic activity. With small-molecule substrates and inhibitors, the major determinant of specificity is P2, which is preferably Leu, Met > Phe, and not Arg
Natural substrates and products in Homo sapiens: Protein + H2O -> ? (involved in bone resorption, hydrolysis of proteinaceous bone matrix in the process of remodeling of the human skeleton) [Bossard 1996]; Protein + H2O -> ? (remodeling of extracellular bone matrix, together with other collagenolytic and gelatinolytic enzymes) [Kafienah 1996]; cathepsin K plays a pivotal role in lung matrix homeostasis under physiological and pathological conditions [Buehling 2004]; cathepsin K plays a critical role in the degradation of bone and appears to be a limiting step in osteoclastic bone resorption [Troen 2004]; tartrate-resistant acid phosphatase + H2O -> ? (cathepsin K, colocalizes with tartrate-resistant acid phosphatase in osteoclast-resorptive compartments, supporting a role for cathepsin K in the extracellular processing of monomeric tartrate-resistant acid phosphatase in the resorption lacuna) [Ljusberg 2005]; bone mineral density values show no statistically significant association with any of the individual cathepsin K polymorphisms or cathepsin K haplotypes (in a large cohort of perimenopausal women from Scotland) [Giraudeau 2004]; cathepsin K could be one of the determinants of adipocyte differentiation and may be involved in the pathogenesis of obesity by promoting adipocyte differentiation [Xiao 2006]; collagen II + H2O -> ? (cathepsin K is a cysteine protease of the papain family that cleaves triple-helical type II collagen, the major structural component of the extracellular matrix of articular cartilage) [Dejica 2008]; generation of a C-terminal neoepitope, C2K, in triple-helical type II collagen by the proteolytic action of cathepsin K, the optimal concentration of cathepsin K for generation of C2K neoepitope is 0.01 mM, effects of its presence in normal adult and osteoarthritic femoral condylar articular cartilage, overview [Dejica 2008]; expression of cathepsin K indicates persistent osteodestructive activity in longstanding ankylosing spondylitis, a frequent largely genetically determined rheumatic disease that is characterised by spinal inflammation and new bone formation [Neidhart 2008]; deficiency and inhibition of cathepsin K reduce preadipocyte adipogenesis, body weight gain, and increase glucose metabolism in mice, selective inhibition of the enzyme in adipose tissue blocks the lipid accumulation in preadipocytes, overview [Yang 2008]; important role of cathepsin K in osteoclast function, overview. The human disorder pycnodysostosis is a rare, autosomal, recessive, skeletal disorder caused by mutations in cathepsin K, the enzyme might be also involved in the pathological mechanism of osteolysis causing aseptic loosening of total hip replacement implants. In diseases such as arthritis and osteoporosis, the release of cathepsin K likely causes tissue injury. Regulation of cathepsin K expression, overview [Zhao 2009]
Natural substrates and products in Homo sapiens: CAT K plays a significant role in numerous important physiological and pathological processes, such as bone resorption, cancer progression and atherosclerosis [Irie 2008a]; cathepsin K is the key regulator in the osteoclast-mediated bone resorption [Kim 2008a]; collagen I + H2O -> ? (the lysosomal cysteine protease cathepsin K plays a key role in the degradation of the bone matrix, Cat K deficiency leads to an increase in bone mineral density) [Boyd 2009]; collagen I + H2O -> ? (osteoclasts degrade bone matrix by demineralization followed by degradation of type I collagen through secretion of the cysteine protease, cathepsin K) [Kozloff 2009]; media from cells on plastic show higher CatK activation than cells on dentin, consistent with cellular expression of cathepsin K mRNA, 2fold upregulation of cathepsin K mRNA from cells cultured on plastic correlates with increased cathepsin K activation, overview [Kozloff 2009]; cathepsin K is a lysosomal cysteine protease that is highly and selectively expressed in osteoclasts, the cells which degrade bone during the continuous cycle of bone degradation and formation [Ravikumar 2008]; the enzyme may play a role in tumor progression, coculture of CTSK+ fibroblasts enhances the invasion of CTSK-breast tumor epithelial cells, whichis blocked by CTSK inhibitors, overview [Kleer 2008]; collagen I + H2O -> ? [Svelander 2009, Tada 2008, Li 2010, Quintanilla-Dieck 2009, Lewiecki 2009]; collagen I + H2O -> ? (cathepsin K is responsible for the degradation of type I collagen in osteoclast-mediated bone resorption. Cathepsin K interaction with type I collagen is required for 1. the release of cryptic Arg-Gly-Asp motifs during the initial attachment of osteoclasts and 2. termination of resorption via the creation of autocrine signals originating from type I collagen degradation, overview) [Wilson 2009]; collagen I + H2O -> ? (cathepsin K is the only cathepsin that can degrade native type-I collagen in a triple-helix structure) [Teno 2008b]; cathepsin K is the major collagenolytic enzyme produced by bone-resorbing osteoclasts [Li 2008]; cathepsin K is involved in bone resorption, resorption of bone is performed by osteoclasts, the function of which is controlled by receptor activator of NF-kappaB ligand, overview [Aydin 2009]; cathepsin K plays a role in osteoclast mediated bone resorption, it is responsible for the degradation of the collagen matrix of the bone after the removal of its mineral components. Deficiency of cathepsin K causes pycnodysostosis, a rare skeletal dysplasia presenting with bone abnormalities such as short stature, osteosclerosis, acro-osteolysis of distal phalanges, and skull deformities [Mikosch 2008]
Natural substrates and products in Homo sapiens: Type I collagen + H2O -> ? [Desmarais 2009, Black 2010, Yan 2011]; type I collagen + H2O -> C-terminal telopeptide of type I collagen + ? [Barascuk 2010]; Elastin + H2O -> ? (the preferred cleavage site is at Pro-Xaa-Gly) [Kometani 2010]; kinin + H2O -> ? [Kometani 2010, Podgorski 2009]; Type I collagen + H2O -> ? (cleavage sites in type I collagen are telopeptides and multiple sites in triple helix) [Kometani 2010]; Collagen IV + H2O -> ? [Quintanilla-Dieck 2009]; Collagen + H2O -> ? (cathepsin K cleaves within the telo as well as triple helical domains of collagens) [Broemme 2009]; aggrecan + H2O -> ? [Podgorski 2009]; Collagen type I + H2O -> ? [Podgorski 2009, Cherney 2011, Sharma 2015, Borel 2012, Bitu 2013]; collagen type II + H2O -> ? [Podgorski 2009]; Elastin + H2O -> ? [Yan 2011, Codriansky 2009, Wilder 2011, Sharma 2015]; type III collagen + H2O -> ? [Yan 2011]; tartrate resistant acid phosphatase + H2O -> ? [Chappard 2009]; beta-endorphin + H2O -> Met-enkephalin + ? [Lendeckel 2009]; Gelatin + H2O -> ? (cathepsin K maintains activity on gelatin at pH 7.0 and 8.0) [Wilder 2011]; Gelatin + H2O -> ? (distinct cathepsin K/chondroitin 4-sulfate interactions are necessary for the collagenolytic activity of the enzyme) [Cherney 2011]; bradykinin + H2O -> ? [Sharma 2015]; tissue growth factor beta1 + H2O -> ? [Sharma 2015]; alpha-isomerized C-telopeptide + H2O -> ? [Borel 2012]; beta-isomerized C-telopeptide + H2O -> ? [Borel 2012]; soluble calf-skin collagen + H2O -> ? [Novinec 2014a]; calf skin collagen type I + H2O -> ? [Roy 2012]; Gelatin + H2O -> ? [Roy 2012]; chemo-attractant stromal-derived factor-1alpha + H2O -> ? (the enzyme cleaves chemo-attractant stromal-derived factor-1alpha (SDF-1alpha) at 3 sites in the N-terminus, which is the region of SDF-1alpha that binds to its receptors) [Hira 2017]; matrix-metalloproteinase-9 + H2O -> ? (cathepsin K is responsible for the activation of pro-MMP-9. Knocking down cathepsin K in MDA-MB-231 cells also diminishes MMP-9 activity compared to wild type control) [Christensen 2015]
Substrates and products in Homo sapiens: Acetyl-Phe-Arg 4-methylcoumarin 7-amide + H2O -> Acetyl-Phe-Arg + 7-amino-4-methylcoumarin [Bossard 1996]; Benzoyl-Arg 4-methylcoumarin 7-amide + H2O -> Benzoyl-Arg + 7-amino-4-methylcoumarin [Bossard 1996]; Benzoyl-Phe-Val-Arg 4-methylcoumarin 7-amide + H2O -> Benzoyl-Phe-Val-Arg + 7-amino-4-methylcoumarin [Bossard 1996]; Benzyloxycarbonyl-Glu-Arg 4-methylcoumarin 7-amide + H2O -> Benzyloxycarbonyl-Glu-Arg + 7-amino-4-methylcoumarin [Bossard 1996]; Benzyloxycarbonyl-Leu-Arg 4-methylcoumarin 7-amide + H2O -> Benzyloxycarbonyl-Leu-Arg + 7-amino-4-methylcoumarin [Bossard 1996, Brömme 1996b]; Benzyloxycarbonyl-Leu-Leu-Arg 4-methylcoumarin 7-amide + H2O -> Benzyloxycarbonyl-Leu-Leu-Arg + 7-amino-4-methylcoumarin [Bossard 1996, Brömme 1996b]; Benzyloxycarbonyl-Phe-Arg 4-methylcoumarin 7-amide + H2O -> Benzyloxycarbonyl-Phe-Arg + 7-amino-4-methylcoumarin [Bossard 1996, Brömme 1996a, Brömme 1996b]; Benzyloxycarbonyl-Val-Arg 4-methylcoumarin 7-amide + H2O -> Benzyloxycarbonyl-Val-Arg + 7-amino-4-methylcoumarin [Bossard 1996, Brömme 1996b]; Benzyloxycarbonyl-Val-Val-Arg 4-methylcoumarin 7-amide + H2O -> Benzyloxycarbonyl-Val-Val-Arg + 7-amino-4-methylcoumarin [Bossard 1996, Brömme 1996b]; Collagen + H2O -> Fragments of collagen (poor substrate) [Bossard 1996]; Fibrinogen + H2O -> Fragments of fibrinogen (poor substrate) [Bossard 1996]; Osteonectin + H2O -> Fragments of osteonectin (product: the cleavage products are of MW 34000 and 14000. The 34000 Da protein represents the amino-terminus of osteonectin minus three amino acids Ala-Pro-Gln. Cleavage of the Arg-Val bond in the sequence Gln-Lys-Leu-Arg-Val-Lys-Ole-His of the 14000 Da fragment. The presence of Lsu-Arg at position P2-P1 is favorable) [Bossard 1996]; Pro-Phe-Arg 4-methylcoumarin 7-amide + H2O -> Pro-Phe-Arg + 7-amino-4-methylcoumarin [Bossard 1996]; Succinyl-Leu-Tyr 4-methylcoumarin 7-amide + H2O -> Succinyl-Leu-Tyr + 7-amino-4-methylcoumarin [Bossard 1996]; tert-Butyloxycarbonyl-Val-Leu-Lys 4-methylcoumarin 7-amide + H2O -> tert-Butyloxycarbonyl-Val-Leu-Lys + 7-amino-4-methylcoumarin [Bossard 1996]; tert-Butyloxycarbonyl-Val-Pro-Arg 4-methylcoumarin 7-amide + H2O -> tert-Butyloxycarbonyl-Val-Pro-Arg + 7-amino-4-methylcoumarin [Bossard 1996]; Tosyl-Gly-Pro-Arg 4-methylcoumarin 7-amide + H2O -> Tosyl-Gly-Pro-Arg + 7-amino-4-methylcoumarin [Bossard 1996]; Benzyloxycarbonyl-Phe-Arg-Phe-Arg-rhodamin 110 + H2O -> ? [Schick 1998]; Collagen type I + H2O -> Fragemnts of collagen type I (product: cleavage near the N-terminal region within the helical domain, Pro in P2- position) [Kafienah 1996]
Substrates and products in Homo sapiens: Collagen type II + H2O -> Fragments of collagen type II (product: cleavage near the N-terminal region within the helical domain, Pro in P2- position) [Kafienah 1996]; Gelatin + H2O -> Fragments of gelatin [Kafienah 1996]; Benzyloxycarbonyl-Arg-Arg 4-methylcoumarin 7-amide + H2O -> Benzyloxycarbonyl-Arg-Arg + 7-amino-4-methylcoumarin [Brömme 1996b]; Collagen type I + H2O -> Fragemnts of collagen type I (product: cleavage in telopeptide region) [Brömme 1996b]; Z-Leu-Arg-4-methylcoumarin 7-amide + H2O -> Z-Leu-Arg + 7-amino-4-methylcoumarin [Robichaud 2003, Guay 2000]; Z-Phe-Arg-4-methylcoumarin 7-amide + H2O -> Z-Phe-Arg + 7-amino-4-methylcoumarin [Billington 2000, Altmann 2002, Hwang 2002]; benzyloxycarbonyl-Leu-Arg-4-methylcoumarin 7-amide + H2O -> benzyloxycarbonyl-Leu-Arg + 7-amino-4-methylcoumarin [Bossard 1999]; CBZ-Phe-Arg-4-methylcoumarin 7-amide + H2O -> CBZ-Phe-Arg + 7-amino-4-methylcoumarin [Wang 2002, McGrath 2003]; collagen I + H2O -> ? [Hwang 2002, Kozloff 2009, Wilson 2009]; collagen II + H2O -> ? [Hwang 2002]; Gly-Pro-Arg-p-nitroanilide + H2O -> Gly-Pro-Arg + p-nitroaniline [Hwang 2002]; benzyloxycarbonyl-Phe-Arg-7-amido-4-methylcoumarin + H2O -> ? [Altmann 2006, Palmer 2005, Novinec 2010]; tartrate-resistant acid phosphatase + H2O -> ? (processing by cathepsin K occurs sequentially by an initial excision of the loop peptide Gly143Gly160 followed by the removal of a Val161Ala162 dipeptide at the N-terminus of the C-terminal 16-kDa subunit of tartrate-resistant acid phosphatase) [Ljusberg 2005]; bradykinin + H2O -> bradykinin(1-4) + bradykinin(5-9) [Lecaille 2007]; desArg-bradykinin + H2O -> ? [Lecaille 2007]; Lys-bradykinin + H2O -> ? [Lecaille 2007]; Abz-His-Pro-Gly-Gly-Pro-Gln-EDDnp + H2O -> ? (cathepsin k is unusual among the cysteine cathepsins since it can cleave substrates with Pro in the P2 position. A specific peptide substrate for cathepsin K is developed (kcat/Km: 426000/Msec) that is resistant to proteolysis by cathepsin B, L, S, F, H,V and the serine proteases (cathepsin G, chymotrypsin and leukocyte elastase)) [Lecaille 2008]; the NIRF imaging agent consists of the CatK peptide substrate GHPGGPQGKC-NH2 linked to an activatable fluorogenic polymer. In vitro, CatK produces a 2- to 14fold activation of the agent [Jaffer 2007]; Cbz-Phe-Arg-7-amido-4-methylcoumarin + H2O -> Cbz-Phe-Arg + 7-amino-4-methylcoumarin [Shinozuka 2006, Adkison 2006, Barrett 2007]; Z-Phe-Arg-7-amido-4-methylcoumarin + H2O -> Z-Phe-Arg + 7-amino-4-methylcoumarin [Palmer 2006, Altmann 2007, Irie 2008a, Irie 2008b, Irie 2008c, Roy 2012]
Substrates and products in Homo sapiens: N-[(1S)-2,2,2-trifluoro-1-[4'-(methylsulfonyl)biphenyl-4-yl]ethyl]-L-leucyl-L-alaninamide + H2O -> ? [Leger 2007]; N-[(1S)-2,2,2-trifluoro-1-[4'-(methylsulfonyl)biphenyl-4-yl]ethyl]-L-leucyl-L-methioninamide + H2O -> ? [Leger 2007]; N-[(1S)-2,2,2-trifluoro-1-[4'-(methylsulfonyl)biphenyl-4-yl]ethyl]-L-leucylglycinamide + H2O -> ? [Leger 2007]; Z-Leu-Arg-7-amido-4-methylcoumarin + H2O -> Z-Leu-Arg + 7-amino-4-methylcoumarin [Leger 2007, Cherney 2011]; collagen II + H2O -> ? (human, the cleavage site is GEAGKPG_KAGERGPPG) [Dejica 2008]; human plasma fibronectin + H2O -> ? (recombinant enzyme) [Yang 2008]; carbobenzoxy-Gly-Pro-Arg-7-amido-4-methylcoumarin + H2O -> carbobenzoxy-Gly-Pro-Arg + 7-amino-4-methylcoumarin [Kim 2008a]; collagen I + H2O -> ? (the major organic component of the bone matrix) [Boyd 2009]; D-Ala-Leu-Lys-7-amido-4-methylcoumarin + H2O -> D-Ala-Leu-Lys + 7-amino-4-methylcoumarin [Ayesa 2009]; carbobenzyloxy-Leu-Arg-4-methylcoumaryl-7-amide + H2O -> carbobenzyloxy-Leu-Arg + 7-amino-4-methylcoumarin [Tada 2008]; collagen I + H2O -> ? (rat tail type I collagen) [Tada 2008]; human cathepsin K preferentially hydrolyses the substrates with Pro at the P2 position, substrate specificity compared to the rat enzyme, overview [Tada 2008]; carbobenzyloxy-Gly-Pro-Arg-4-methylcoumaryl-7-amide + H2O -> carbobenzyloxy-Gly-Pro-Arg + 7-amino-4-methylcoumarin [Park 2009]; carbobenzyloxy-Phe-Arg-4-methylcoumaryl-7-amide + H2O -> carbobenzyloxy-Phe-Arg + 7-amino-4-methylcoumarin [Park 2009]; benzyloxycarbonyl-Gly-Pro-Arg-7-amido-4-methylcoumarin + H2O -> benzyloxycarbonyl-Gly-Pro-Arg + 7-amino-4-methylcoumarin [Li 2010]; Gelatin + H2O -> ? [Li 2010, Law 2019]; benzyloxycarbonyl-Phe-Arg-7-amido-4-methylcoumarin + H2O -> benzyloxycarbonyl-Phe-Arg + 7-amino-4-methylcoumarin [Rankovic 2010a, Rankovic 2010b, Novinec 2014b, Law 2019, Kruglyak 2017, Mons 2019]; Ac-Lys-His-Pro-Lys-7-amido-3-carbamoylmethyl-4-methylcoumarin + H2O -> Ac-Lys-His-Pro-Lys + 7-amino-3-carbamoylmethyl-4-methylcoumarin (assay at pH 5.5, 37°C) [Li 2009b]; benzyloxycarbonyl-Gly-L-Pro-L-Arg-7-amido-4-methylcoumarin + H2O -> benzyloxycarbonyl-Gly-L-Pro-L-Arg + 7-amino-4-methylcoumarin [Kometani 2010]; benzyloxycarbonyl-Val-Val-Arg-7-amido-4-methylcoumarin + H2O -> benzyloxycarbonyl-Val-Val-Arg + 7-amino-4-methylcoumarin [Novinec 2010]; Elastin + H2O -> ? (the elastinolytic activity of cathepsin K at pH 7.4 is 60% of that observed at pH 6.2) [Novinec 2010]; soluble calf-skin collagen + H2O -> ? [Novinec 2010]
Substrates and products in Homo sapiens: Z-Gly-Pro-Arg-7-amido-4-methylcoumarin + H2O -> Z-Gly-Pro-Arg + 7-amino-4-methylcoumarin [Cherney 2011]; carbobenzoxy-Phe-Arg-7-amido-4-methylcoumarin + H2O -> carbobenzoxy-Phe-Arg + 7-amino-4-methylcoumarin [Sharma 2015]; Abz-HPGGPQ-EDDnp + H2O -> ? [Novinec 2014a]; azocasein + H2O -> ? [Novinec 2014a, Novinec 2014b]; calf skin collagen + H2O -> ? [Novinec 2014b]; Collagen + H2O -> ? [Law 2019]; matrix-metalloproteinase-9 + H2O -> ? [Christensen 2015]

References:
[Bossard 1996] Bossard, M.J.; Tomaszek, T.A.; Thompson, S.K.; Amegadzie, B.Y.; Hanning, C.R.; Jones, C.J.; Kurdyla, J.T.; McNulty, D.E.; Drake, F.H.; Gowen, M.; Levy, M.A. Proteolytic activity of human osteoclast cathepsin K. Expression, purification, activation and substrate identification (1996), J. Biol. Chem., 271, 12517-12524.
[Brömme 1996a] Brömme, D.; Klaus, J.L.; Okamoto, K.; Rasnik, D.; Palmer, J.T. Peptidyl vinly sulphones: a new class of potent and selective cysteine proteinase inhibitors (1996), Biochem. J., 315, 85-89.
[Schick 1998] Schick, C.; Pemberton, P.A.; Shi, G.P.; Kamachi, Y.; Cataltepe, S.; Bartuski, A.J.; Gornstein, E.R.; Brömme, D.; Chapman, H.A.; Silverman, G.A. Cross-class inhibition of the cysteine proteinases cathepsins K, L, and S by the serpin squamous cell carcinoma antigen I: a kinetic analysis (1998), Biochemistry, 37, 5258-5266.
[Kafienah 1996] Kafienah, W.; Brömme, D.; Buttle, D.J.; Croucher, L.J.; Hollander, A.P. Human cathepsin K cleaves native type I and II collagens at the N-terminal end of the triple helix (1996), Biochem. J., 331, 727-732.
[Brömme 1996b] Brömme, D.; Okamoto, K.; Wang, B.B.; Biroc, S. Human cathepsin O2, a matrix protein-degrading cysteine protease expressed in osteoclasts (1996), J. Biol. Chem., 271, 2126-2132.
[Robichaud 2003] Robichaud, J.; Oballa, R.; Prasit, P.; Falgueyret, J.P.; Percival, M.D.; Wesolowski, G.; Rodan, S.B.; Kimmel, D.; Johnson, C.; Bryant, C.; Venkatraman, S.; Setti, E.; Mendonca, R.; Palmer, J.T. A novel class of nonpeptidic biaryl inhibitors of human cathepsin K (2003), J. Med. Chem., 46, 3709-3727.
[Guay 2000] Guay, J.; Falgueyret, J.P.; Ducret, A.; Percival, M.D.; Mancini, J.A. Potency and selectivity of inhibition of cathepsin K, L and S by their respective propeptides (2000), Eur. J. Biochem., 267, 6311-6318.
[Billington 2000] Billington, C.J.; Mason, P.; Magny, M.C.; Mort, J.S. The slow-binding inhibition of cathepsin K by its propeptide (2000), Biochem. Biophys. Res. Commun., 276, 924-929.
[Bossard 1999] Bossard, M.J.; Tomaszek, T.A.; Levy, M.A.; Ijames, C.F.; Huddleston, M.J.; Briand, J.; Thompson, S.; Halpert, S.; Veber, D.F.; Carr, S.A.; Meek, T.D.; Tew, D.G. Mechanism of inhibition of cathepsin K by potent, selective 1,5-Diacylcarbohydrazides: A new class of mechanism-based inhibitors of thiol proteases (1999), Biochemistry, 38, 15893-15902.
[Wang 2002] Wang, D.; Pechar, M.; Li, W.; Kopeckova, P.; Bromme, D.; Kopecek, J. Inhibition of cathepsin K with lysosomotropic macromolecular inhibitors (2002), Biochemistry, 41, 8849-8859.
[McGrath 2003] McGrath, M.E.; Sprengeler, P.A.; Hill, C.M.; Martichonok, V.; Cheung, H.; Somoza, J.R.; Palmer, J.T.; Janc, J.W. Peptide ketobenzoxazole inhibitors bound to cathepsin K (2003), Biochemistry, 42, 15018-15028.
[Altmann 2002] Altmann, E.; Renaud, J.; Green, J.; Farley, D.; Cutting, B.; Jahnke, W. Arylaminoethyl amides as novel non-covalent cathepsin K inhibitors (2002), J. Med. Chem., 45, 2352-2354.
[Hwang 2002] Hwang, H.S.; Chung, H.S. Preparation of active recombinant cathepsin K expressed in bacteria as inclusion body (2002), Protein Expr. Purif., 25, 541-546.
[Buehling 2004] Buehling, F.; Roecken, C.; Brasch, F.; Hartig, R.; Yasuda, Y.; Saftig, P.; Broemme, D.; Welte, T. Pivotal role of cathepsin K in lung fibrosis (2004), Am. J. Pathol., 164, 2203-2216.
[Altmann 2006] Altmann, E.; Aichholz, R.; Betschart, C.; Buhl, T.; Green, J.; Lattmann, R.; Missbach, M. Dipeptide nitrile inhibitors of cathepsin K (2006), Bioorg. Med. Chem. Lett., 16, 2549-2554.
[Troen 2004] Troen, B.R. The role of cathepsin K in normal bone resorption (2004), Drug News Perspect., 17, 19-28.
[Ljusberg 2005] Ljusberg, J.; Wang, Y.; Lang, P.; Norgard, M.; Dodds, R.; Hultenby, K.; Ek-Rylander, B.; Andersson, G. Proteolytic excision of a repressive loop domain in tartrate-resistant acid phosphatase by cathepsin K in osteoclasts (2005), J. Biol. Chem., 280, 28370-28381.
[Giraudeau 2004] Giraudeau, F.S.; McGinnis, R.E.; Gray, I.C.; OBrien, E.J.; Doncaster, K.E.; Spurr, N.K.; Ralston, S.H.; Reid, D.M.; Wood, J. Characterization of common genetic variants in cathepsin K and testing for association with bone mineral density in a large cohort of perimenopausal women from Scotland (2004), J. Bone Miner. Res., 19, 31-41.
[Xiao 2006] Xiao, Y.; Junfeng, H.; Tianhong, L.; Lu, W.; Shulin, C.; Yu, Z.; Xiaohua, L.; Weixia, J.; Sheng, Z.; Yanyun, G.; Guo, L.; Min, L. Cathepsin K in adipocyte differentiation and its potential role of the pathogenesis of obesity (2006), J. Clin. Endocrinol. Metab., 91, 4520-4527.
[Palmer 2005] Palmer, J.T.; Bryant, C.; Wang, D.X.; Davis, D.E.; Setti, E.L.; Rydzewski, R.M.; Venkatraman, S.; Tian, Z.Q.; Burrill, L.C.; Mendonca, R.V.; Springman, E.; McCarter, J.; Chung, T.; Cheung, H.; Janc, J.W.; McGrath, M.; Somoza, J.R.; Enriquez, P.; Yu, Z.W.; Strickley, R.M.; Liu, L.; Venuti, M.C.; Percival, M.D.; et al Design and synthesis of tri-ring P3 benzamide-containing aminonitriles as potent, selective, orally effective inhibitors of cathepsin K (2005), J. Med. Chem., 48, 7520-7534.
[Lecaille 2007] Lecaille, F.; Vandier, C.; Godat, E.; Herve-Grepinet, V.; Broemme, D.; Lalmanach, G. Modulation of hypotensive effects of kinins by cathepsin K (2007), Arch. Biochem. Biophys., 459, 129-136.
[Lecaille 2008] Lecaille, F.; Broemme, D.; Lalmanach, G. Biochemical properties and regulation of cathepsin K activity (2008), Biochimie, 90, 208-226.
[Jaffer 2007] Jaffer, F.A.; Kim, D.E.; Quinti, L.; Tung, C.H.; Aikawa, E.; Pande, A.N.; Kohler, R.H.; Shi, G.P.; Libby, P.; Weissleder, R. Optical visualization of cathepsin K activity in atherosclerosis with a novel, protease-activatable fluorescence sensor (2007), Circulation, 115, 2292-2298.
[Shinozuka 2006] Shinozuka, T.; Shimada, K.; Matsui, S.; Yamane, T.; Ama, M.; Fukuda, T.; Taki, M.; Naito, S. 4-Aminophenoxyacetic acids as a novel class of reversible cathepsin K inhibitors (2006), Bioorg. Med. Chem. Lett., 16, 1502-1505.
[Palmer 2006] Palmer, J.T.; Hirschbein, B.L.; Cheung, H.; McCarter, J.; Janc, J.W.; Yu, Z.W.; Wesolowski, G. Keto-1,3,4-oxadiazoles as cathepsin K inhibitors (2006), Bioorg. Med. Chem. Lett., 16, 2909-2914.
[Adkison 2006] Adkison, K.K.; Barrett, D.G.; Deaton, D.N.; Gampe, R.T.; Hassell, A.M.; Long, S.T.; McFadyen, R.B.; Miller, A.B.; Miller, L.R.; Payne, J.A.; Shewchuk, L.M.; Wells-Knecht, K.J.; Willard, D.H.; Wright, L.L. Semicarbazone-based inhibitors of cathepsin K, are they prodrugs for aldehyde inhibitors? (2006), Bioorg. Med. Chem. Lett., 16, 978-983.
[Barrett 2007] Barrett, D.G.; Catalano, J.G.; Deaton, D.N.; Long, S.T.; McFadyen, R.B.; Miller, A.B.; Miller, L.R.; Samano, V.; Tavares, F.X.; Wells-Knecht, K.J.; Wright, L.L.; Zhou, H.Q. Acyclic, orally bioavailable ketone-based cathepsin K inhibitors (2007), Bioorg. Med. Chem. Lett., 17, 22-27.
[Leger 2007] Leger, S.; Bayly, C.I.; Black, W.C.; Desmarais, S.; Falgueyret, J.P.; Masse, F.; Percival, M.D.; Truchon, J.F. Primary amides as selective inhibitors of cathepsin K (2007), Bioorg. Med. Chem. Lett., 17, 4328-4332.
[Altmann 2007] Altmann, E.; Aichholz, R.; Betschart, C.; Buhl, T.; Green, J.; Irie, O.; Teno, N.; Lattmann, R.; Tintelnot-Blomley, M.; Missbach, M. 2-Cyano-pyrimidines: a new chemotype for inhibitors of the cysteine protease cathepsin K (2007), J. Med. Chem., 50, 591-594.
[Dejica 2008] Dejica, V.M.; Mort, J.S.; Laverty, S.; Percival, M.D.; Antoniou, J.; Zukor, D.J.; Poole, A.R. Cleavage of type II collagen by cathepsin K in human osteoarthritic cartilage (2008), Am. J. Pathol., 173, 161-169.
[Neidhart 2008] Neidhart, M.; Baraliakos, X.; Seemayer, C.; Zelder, C.; Gay, R.E.; Michel, B.A.; Boehm, H.; Gay, S.; Braun, J. Expression of cathepsin K and MMP-1 indicate persistent osteodestruktive activity in longstanding ankylosing spondylitis (2008), Ann. Rheum. Dis., 68, 1334-1339.
[Yang 2008] Yang, M.; Sun, J.; Zhang, T.; Liu, J.; Zhang, J.; Shi, M.A.; Darakhshan, F.; Guerre-Millo, M.; Clement, K.; Gelb, B.D.; Dolgnov, G.; Shi, G.P. Deficiency and inhibition of cathepsin K reduce body weight gain and increase glucose metabolism in mice (2008), Arterioscler. Thromb. Vasc. Biol., 28, 2202-2208.
[Zhao 2009] Zhao, Q.; Jia, Y.; Xiao, Y. Cathepsin K: a therapeutic target for bone diseases (2009), Biochem. Biophys. Res. Commun., 380, 721-723.
[Irie 2008a] Irie, O.; Ehara, T.; Iwasaki, A.; Yokokawa, F.; Sakaki, J.; Hirao, H.; Kanazawa, T.; Teno, N.; Horiuchi, M.; Umemura, I.; Gunji, H.; Masuya, K.; Hitomi, Y.; Iwasaki, G.; Nonomura, K.; Tanabe, K.; Fukaya, H.; Kosaka, T.; Snell, C.R.; Hallett, A. Discovery of selective and nonpeptidic cathepsin S inhibitors (2008), Bioorg. Med. Chem. Lett., 18, 3959-3962.
[Kim 2008a] Kim, S.H.; Jhon, D.J.; Song, J.H.; No, J.S.; Kang, N.S. Effect of novel N-cyano-tetrahydro-pyridazine compounds, a class of cathepsin K inhibitors, on the bone resorptive activity of mature osteoclasts (2008), Bioorg. Med. Chem. Lett., 18, 3988-3991.
[Irie 2008b] Irie, O.; Yokokawa, F.; Ehara, T.; Iwasaki, A.; Iwaki, Y.; Hitomi, Y.; Konishi, K.; Kishida, M.; Toyao, A.; Masuya, K.; Gunji, H.; Sakaki, J.; Iwasaki, G.; Hirao, H.; Kanazawa, T.; Tanabe, K.; Kosaka, T.; Hart, T.W.; Hallett, A. 4-Amino-2-cyanopyrimidines: novel scaffold for nonpeptidic cathepsin S inhibitors (2008), Bioorg. Med. Chem. Lett., 18, 4642-4646.
[Boyd 2009] Boyd, M.J.; Crane, S.N.; Robichaud, J.; Scheigetz, J.; Black, W.C.; Chauret, N.; Wang, Q.; Masse, F.; Oballa, R.M. Investigation of ketone warheads as alternatives to the nitrile for preparation of potent and selective cathepsin K inhibitors (2009), Bioorg. Med. Chem. Lett., 19, 675-679.
[Ayesa 2009] Ayesa, S.; Lindquist, C.; Agback, T.; Benkestock, K.; Classon, B.; Henderson, I.; Hewitt, E.; Jansson, K.; Kallin, A.; Sheppard, D.; Samuelsson, B. Solid-phase parallel synthesis and SAR of 4-amidofuran-3-one inhibitors of cathepsin S: effect of sulfonamides P3 substituents on potency and selectivity (2009), Bioorg. Med. Chem., 17, 1307-1324.
[Kozloff 2009] Kozloff, K.M.; Quinti, L.; Patntirapong, S.; Hauschka, P.V.; Tung, C.H.; Weissleder, R.; Mahmood, U. Non-invasive optical detection of cathepsin K-mediated fluorescence reveals osteoclast activity in vitro and in vivo (2009), Bone, 44, 190-198.
[Ravikumar 2008] Ravikumar, M.; Pavan, S.; Bairy, S.; Pramod, A.B.; Sumakanth, M.; Kishore, M.; Sumithra, T. Virtual screening of cathepsin K inhibitors using docking and pharmacophore models (2008), Chem. Biol. Drug Des., 72, 79-90.
[Kleer 2008] Kleer, C.G.; Bloushtain-Qimron, N.; Chen, Y.H.; Carrasco, D.; Hu, M.; Yao, J.; Kraeft, S.K.; Collins, L.C.; Sabel, M.S.; Argani, P.; Gelman, R.; Schnitt, S.J.; Krop, I.E.; Polyak, K. Epithelial and stromal cathepsin K and CXCL14 expression in breast tumor progression (2008), Clin. Cancer Res., 14, 5357-5367.
[Svelander 2009] Svelander, L.; Erlandsson-Harris, H.; Astner, L.; Grabowska, U.; Klareskog, L.; Lindstrom, E.; Hewitt, E. Inhibition of cathepsin K reduces bone erosion, cartilage degradation and inflammation evoked by collagen-induced arthritis in mice (2009), Eur. J. Pharmacol., 613, 155-162.
[Tada 2008] Tada, S.; Tsutsumi, K.; Ishihara, H.; Suzuki, K.; Gohda, K.; Teno, N. Species differences between human and rat in the substrate specificity of cathepsin K (2008), J. Biochem., 144, 499-506.
[Wilson 2009] Wilson, S.R.; Peters, C.; Saftig, P.; Broemme, D. Cathepsin K activity-dependent regulation of osteoclast actin ring formation and bone resorption (2009), J. Biol. Chem., 284, 2584-2592.
[Teno 2008b] Teno, N.; Masuya, K.; Ehara, T.; Kosaka, T.; Miyake, T.; Irie, O.; Hitomi, Y.; Matsuura, N.; Umemura, I.; Iwasaki, G.; Fukaya, H.; Toriyama, K.; Uchiyama, N.; Nonomura, K.; Sugiyama, I.; Kometani, M. Effect of cathepsin K inhibitors on bone resorption (2008), J. Med. Chem., 51, 5459-5462.
[Irie 2008c] Irie, O.; Kosaka, T.; Ehara, T.; Yokokawa, F.; Kanazawa, T.; Hirao, H.; Iwasaki, A.; Sakaki, J.; Teno, N.; Hitomi, Y.; Iwasaki, G.; Fukaya, H.; Nonomura, K.; Tanabe, K.; Koizumi, S.; Uchiyama, N.; Bevan, S.J.; Malcangio, M.; Gentry, C.; Fox, A.J.; Yaqoob, M.; Culshaw, A.J.; Allan Hallett, A.J. Discovery of orally bioavailable cathepsin S inhibitors for the reversal of neuropathic pain (2008), J. Med. Chem., 51, 5502-5505.
[Li 2008] Li, Z.; Kienetz, M.; Cherney, M.M.; James, M.N.; Broemme, D. The crystal and molecular structures of a cathepsin K:chondroitin sulfate complex (2008), J. Mol. Biol., 383, 78-91.
[Aydin 2009] Aydin, H.M.; Piskin, E. Cathepsin K/TRAP: Can they be used to induce osteogenesis? (2009), Med. Hypotheses, 72, 464-465.
[Park 2009] Park, Y.; Kong, J.Y.; Cho, H. A furanquinone from Paulownia tomentosa stem for a new cathepsin K inhibitor (2009), Phytother. Res., 23, 1485-1488.
[Mikosch 2008] Mikosch, P.; Kerschan-Schindl, K.; Woloszczuk, W.; Stettner, H.; Kudlacek, S.; Kresnik, E.; Gallowitsch, H.J.; Lind, P.; Pietschmann, P. High cathepsin K levels in men with differentiated thyroid cancer on suppressive L-thyroxine therapy (2008), Thyroid, 18, 27-33.
[Li 2010] Li, W.A.; Barry, Z.T.; Cohen, J.D.; Wilder, C.L.; Deeds, R.J.; Keegan, P.M.; Platt, M.O. Detection of femtomole quantities of mature cathepsin K with zymography (2010), Anal. Biochem., 401, 91-98.
[Desmarais 2009] Desmarais, S.; Masse, F.; Percival, M.D. Pharmacological inhibitors to identify roles of cathepsin K in cell-based studies: a comparison of available tools (2009), Biol. Chem., 390, 941-948.
[Rankovic 2010a] Rankovic, Z.; Cai, J.; Fradera, X.; Dempster, M.; Mistry, A.; Mitchell, A.; Long, C.; Hamilton, E.; King, A.; Boucharens, S.; Jamieson, C.; Gillespie, J.; Cumming, I.; Uitdehaag, J.; van Zeeland, M. Dioxo-triazines as a novel series of cathepsin K inhibitors (2010), Bioorg. Med. Chem. Lett., 20, 1488-1490.
[Rankovic 2010b] Rankovic, Z.; Cai, J.; Kerr, J.; Fradera, X.; Robinson, J.; Mistry, A.; Hamilton, E.; McGarry, G.; Andrews, F.; Caulfield, W.; Cumming, I.; Dempster, M.; Waller, J.; Scullion, P.; Martin, I.; Mitchell, A.; Long, C.; Baugh, M.; Westwood, P.; Kinghorn, E.; Bruin, J.; Hamilton, W.; Uitdehaag, J.; van Z, v.a.n..Z.e. Design and optimization of a series of novel 2-cyano-pyrimidines as cathepsin K inhibitors (2010), Bioorg. Med. Chem. Lett., 20, 1524-1527.
[Li 2009b] Li, J.; Petrassi, H.; Tumanut, C.; Masick, B.; Trussell, C.; Harris, J. Substrate optimization for monitoring cathepsin C activity in live cells (2009), Bioorg. Med. Chem., 17, 1064-1070.
[Barascuk 2010] Barascuk, N.; Skjot-Arkil, H.; Register, T.C.; Larsen, L.; Byrjalsen, I.; Christiansen, C.; Karsdal, M.A. Human macrophage foam cells degrade atherosclerotic plaques through cathepsin K mediated processes (2010), BMC Cardiovasc. Disord., 10, 19.
[Kometani 2010] Kometani, M.; Nonomura, K.; Tomoo, T.; Niwa, S. Hurdles in the drug discovery of cathepsin K inhibitors (2010), Curr. Top. Med. Chem., 10, 733-744.
[Black 2010] Black, W.C. Peptidomimetic inhibitors of cathepsin K (2010), Curr. Top. Med. Chem., 10, 745-751.
[Quintanilla-Dieck 2009] Quintanilla-Dieck, M.J.; Codriansky, K.; Keady, M.; Bhawan, J.; Ruenger, T.M. Expression and regulation of cathepsin K in skin fibroblasts (2009), Exp. Dermatol., 18, 596-602.
[Broemme 2009] Broemme, D.; Lecaille, F. Cathepsin K inhibitors for osteoporosis and potential off-target effects (2009), Expert Opin. Investig. Drugs, 18, 585-600.
[Podgorski 2009] Podgorski, I. Future of anticathepsin K drugs: dual therapy for skeletal disease and atherosclerosis? (2009), Future Med. Chem., 1, 21-34.
[Lewiecki 2009] Lewiecki, E.M. Odanacatib, a cathepsin K inhibitor for the treatment of osteoporosis and other skeletal disorders associated with excessive bone remodeling (2009), IDrugs, 12, 799-809.
[Yan 2011] Yan, X.; Takahara, M.; Xie, L.; Oda, Y.; Nakahara, T.; Uchi, H.; Takeuchi, S.; Tu, Y.; Moroi, Y.; Furue, M. Stromal expression of cathepsin K in squamous cell carcinoma (2011), J. Eur. Acad. Dermatol. Venereol., 25, 362-365.
[Chappard 2009] Chappard, D.; Libouban, H.; Mindeholm, L.; Basle, M.F.; Legrand, E.; Audran, M. The cathepsin K inhibitor AAE581 induces morphological changes in osteoclasts of treated patients (2009), Microsc. Res. Tech., 73, 726-732.
[Lendeckel 2009] Lendeckel, U.; Kaehne, T.; Ten Have, S.; Bukowska, A.; Wolke, C.; Bogerts, B.; Keilhoff, G.; Bernstein, H.G. Cathepsin K generates enkephalin from beta-endorphin: a new mechanism with possible relevance for schizophrenia (2009), Neurochem. Int., 54, 410-417.
[Codriansky 2009] Codriansky, K.A.; Quintanilla-Dieck, M.J.; Gan, S.; Keady, M.; Bhawan, J.; Ruenger, T.M. Intracellular degradation of elastin by cathepsin K in skin fibroblasts--a possible role in photoaging (2009), Photochem. Photobiol., 85, 1356-1363.
[Wilder 2011] Wilder, C.L.; Park, K.Y.; Keegan, P.M.; Platt, M.O. Manipulating substrate and pH in zymography protocols selectively distinguishes cathepsins K, L, S, and V activity in cells and tissues (2011), Arch. Biochem. Biophys., 516, 52-57.
[Novinec 2010] Novinec, M.; Kovacic, L.; Lenarcic, B.; Baici, A. Conformational flexibility and allosteric regulation of cathepsin K (2010), Biochem. J., 429, 379-389.
[Cherney 2011] Cherney, M.M.; Lecaille, F.; Kienitz, M.; Nallaseth, F.S.; Li, Z.; James, M.N.; Broemme, D. Structure-activity analysis of cathepsin K/chondroitin 4-sulfate interactions (2011), J. Biol. Chem., 286, 8988-8998.
[Sharma 2015] Sharma, V.; Panwar, P.; O'Donoghue, A.J.; Cui, H.; Guido, R.V.; Craik, C.S.; Broemme, D. Structural requirements for the collagenase and elastase activity of cathepsin K and its selective inhibition by an exosite inhibitor (2015), Biochem. J., 465, 163-173.
[Borel 2012] Borel, O.; Gineyts, E.; Bertholon, C.; Garnero, P. Cathepsin K preferentially solubilizes matured bone matrix (2012), Calcif. Tissue Int., 91, 32-39.
[Novinec 2014a] Novinec, M.; Korenc, M.; Caflisch, A.; Ranganathan, R.; Lenarcic, B.; Baici, A. A novel allosteric mechanism in the cysteine peptidase cathepsin K discovered by computational methods (2014), Nat. Commun., 5, 3287.
[Bitu 2013] Bitu, C.C.; Kauppila, J.H.; Bufalino, A.; Nurmenniemi, S.; Teppo, S.; Keinaenen, M.; Vilen, S.T.; Lehenkari, P.; Nyberg, P.; Coletta, R.D.; Salo, T. Cathepsin K is present in invasive oral tongue squamous cell carcinoma in vivo and in vitro (2013), PLoS ONE, 8, e70925.
[Novinec 2014b] Novinec, M.; Lenarcic, B.; Baici, A. Probing the activity modification space of the cysteine peptidase cathepsin K with novel allosteric modifiers (2014), PLoS ONE, 9, e106642.
[Roy 2012] Roy, S.; Dattagupta, J.; Biswas, S. Expression of recombinant human cathepsin K is enhanced by codon optimization (2012), Process Biochem., 47, 1944-1947.
[Law 2019] Law, S.; Du, X.; Panwar, P.; Honson, N.S.; Pfeifer, T.; Roberge, M.; Broemme, D. Identification of substrate-specific inhibitors of cathepsin K through high-throughput screening (2019), Biochem. J., 476, 499-512 .
[Hira 2017] Hira, V.V.; Verbovsek, U.; Breznik, B.; Srdic, M.; Novinec, M.; Kakar, H.; Wormer, J.; der Swaan, B.V.; Lenarcic, B.; Juliano, L.; Mehta, S.; Van Noorden, C.J.; Lah, T.T. Cathepsin K cleavage of SDF-1alpha inhibits its chemotactic activity towards glioblastoma stem-like cells (2017), Biochim. Biophys. Acta Mol. Cell Res., 1864, 594-603 .
[Kruglyak 2017] Kruglyak, N.; Williams, D.E.; Chen, H.; Law, S.; Kaleta, J.; Villanueva, I.; Davies, J.E.; Andersen, R.J.; Broemme, D. Leupeptazin, a highly modified tripeptide isolated from cultures of a Streptomyces sp. inhibits cathepsin K (2017), Bioorg. Med. Chem. Lett., 27, 1397-1400 .
[Christensen 2015] Christensen, J.; Shastri, V.P. Matrix-metalloproteinase-9 is cleaved and activated by cathepsin K (2015), BMC Res. Notes, 8, 322 .
[Mons 2019] Mons, E.; Jansen, I.D.C.; Loboda, J.; van Doodewaerd, B.R.; Hermans, J.; Verdoes, M.; van Boeckel, C.A.A.; van Veelen, P.A.; Turk, B.; Turk, D.; Ovaa, H. The Alkyne moiety as a latent electrophile in irreversible covalent small molecule inhibitors of cathepsin K (2019), J. Am. Chem. Soc., 141, 3507-3514 .